diaminopimelate epimerase
EC 5.1.1.7
Class: Isomerases > Racemases and epimerases > Acting on amino acids and derivatives
Systematic name: LL-2,6-diaminoheptanedioate 2-epimerase

[Reaction]
LL-2,6-diaminoheptanedioate = meso-diaminoheptanedioate

[Reactions in KEGG]
LL-2,6-Diaminoheptanedioate <=> meso-2,6-Diaminoheptanedioate (R02735)

[Substrates]
LL-2,6-diaminoheptanedioate

[Products]
meso-diaminoheptanedioate

[Pathways]
Lysine biosynthesis (map00300)
D-Amino acid metabolism (map00470)
Metabolic pathways (map01100)
Biosynthesis of secondary metabolites (map01110)
Microbial metabolism in diverse environments (map01120)

[Orthologs]
diaminopimelate epimerase (dapF, K01778): Arabidopsis AT3G53580; E. coli dapF

[History]
EC 5.1.1.7 created 1961

[References]
ANTIA M et al. The stereoisomers of alpha epsilon-diaminopimelic acid.  III.  Properties and distribution of diaminopimelic acid racemase, an enzyme causing interconversion of the LL and meso isomers. Biochem J 65:448-59 (1957) PMID:13412646
